Protein synthesis regulation in stress – an overview
Interrelation Between Protein Synthesis, Proteostasis and Life Span. Kristin Arnsburg, et al. Curr Genomics. 2014 Feb;15(1):66-75. PMC3958960, F1

Protein synthesis regulation in stress – an overview. (A) Upon stress (e.g. dietary restriction, heat shock) global protein synthesis is reduced by a complex cross-compartmental network of stress response pathways (TOR, GCN-2, PERK), which interact with components of the eIF4F complex (eIF4A, eIF4E, eIF4G) and 43S (40S, eIF1, eIF1A, eIF2, eIF3, eIF5) and thereby disturb mRNA translation initiation [15]. Dotted lines indicate general pathway interconnections which can be activating and/or inhibiting. Chaperones also regulate mRNA translation either by ribosome dissociation, which causes ribosomal stalling (NAC, Hsp70) or by interaction with PABP/eIF4G (Hsp27). (B) Enhanced synthesis of stress response proteins, e.g. chaperones, degradation machineries, transcriptions factors (TF), is mediated by IRES, uORFs and TOP elements, enabling protein synthesis in conditions where global mRNA translation is reduced. Cytosolic, mitochondrial and ER stress responses recruit TFs (e.g. HSF-1, ATFS-1, XBP-1) to induce compartment-specific stress response protein production.
